Reaction catalysed:
- L-aspartate(89)-[ribosomal protein uS12]-hydrogen + (sulfur carrier)-SH + AH2 + 2 S-adenosyl-L-methionine = 3-methylsulfanyl-L-aspartate(89)-[ribosomal protein uS12]-hydrogen + (sulfur carrier)-H + 5'-deoxyadenosine + L-methionine + A + S-adenosyl-L-homocysteine + 2 H(+)
Rhea reactions: L-aspartate(89)-[ribosomal protein uS12]-methanesulfate + AH2 + S-adenosyl-L-methionine = 3-methylsulfanyl-L-aspartate(89)-[ribosomal protein uS12]-hydrogen + 5'-deoxyadenosine + L-methionine + A + H(+) (RHEA:36351); L-aspartate(89)-[ribosomal protein uS12]-hydrogen + (sulfur carrier)-SH + S-adenosyl-L-methionine = L-aspartate(89)-[ribosomal protein uS12]-methanesulfate + (sulfur carrier)-H + S-adenosyl-L-homocysteine + H(+) (RHEA:37083); L-aspartate(89)-[ribosomal protein uS12]-hydrogen + (sulfur carrier)-SH + AH2 + 2 S-adenosyl-L-methionine = 3-methylsulfanyl-L-aspartate(89)-[ribosomal protein uS12]-hydrogen + (sulfur carrier)-H + 5'-deoxyadenosine + L-methionine + A + S-adenosyl-L-homocysteine + 2 H(+) (RHEA:37087)
Cofactors recorded on its proteins: [4Fe-4S] cluster (412)

Swiss-Prot proteins (412 in 412 organisms):
- Acaryochloris marina (strain MBIC 11017): rimO (B0CB83)
- Acetivibrio thermocellus (strain ATCC 27405 / DSM 1237 / JCM 9322 / NBRC 103400 / NCIMB 10682 / NRRL B-4536 / VPI 7372) (Clostridium thermocellum): rimO (A3DDZ7)
- Acidithiobacillus ferrooxidans (strain ATCC 23270 / DSM 14882 / CIP 104768 / NCIMB 8455) (Ferrobacillus ferrooxidans (strain ATCC 23270)): rimO (B7J3M4)
- Acidithiobacillus ferrooxidans (strain ATCC 53993 / BNL-5-31) (Leptospirillum ferrooxidans (ATCC 53993)): rimO (B5EK28)
- Acidothermus cellulolyticus (strain ATCC 43068 / DSM 8971 / 11B): rimO (A0LV11)
- Acidovorax sp. (strain JS42): rimO (A1WAJ7)
- Acinetobacter baumannii (strain AB0057): rimO (B7I9V4)
- Acinetobacter baumannii (strain AB307-0294): rimO (B7H1U1)
- Acinetobacter baumannii (strain ACICU): rimO (B2I330)
- Acinetobacter baumannii (strain ATCC 17978 / DSM 105126 / CIP 53.77 / LMG 1025 / NCDC KC755 / 5377): rimO (A3M659)
- Acinetobacter baumannii (strain AYE): rimO (B0V6E8)
- Acinetobacter baumannii (strain SDF): rimO (B0VMU3)
- Acinetobacter baylyi (strain ATCC 33305 / BD413 / ADP1): rimO (Q6FCH4)
- Actinobacillus pleuropneumoniae serotype 3 (strain JL03): rimO (B0BRW2)
- Actinobacillus pleuropneumoniae serotype 5b (strain L20): rimO (A3N2T4)
- Actinobacillus pleuropneumoniae serotype 7 (strain AP76): rimO (B3H2N3)
- Actinobacillus succinogenes (strain ATCC 55618 / DSM 22257 / CCUG 43843 / 130Z): rimO (A6VLD6)
- Aeromonas hydrophila subsp. hydrophila (strain ATCC 7966 / DSM 30187 / BCRC 13018 / CCUG 14551 / JCM 1027 / KCTC 2358 / NCIMB 9240 / NCTC 8049): rimO (A0KHZ9)
- Aeromonas salmonicida (strain A449): rimO (A4SKK7)
- Afipia carboxidovorans (strain ATCC 49405 / DSM 1227 / KCTC 32145 / OM5) (Oligotropha carboxidovorans): rimO (B6JF93)
- Akkermansia muciniphila (strain ATCC BAA-835 / DSM 22959 / JCM 33894 / BCRC 81048 / CCUG 64013 / CIP 107961 / Muc): rimO (B2ULZ9)
- Albidiferax ferrireducens (strain ATCC BAA-621 / DSM 15236 / T118) (Rhodoferax ferrireducens): rimO (Q21X03)
- Aliarcobacter butzleri (strain RM4018) (Arcobacter butzleri): rimO (A8ERB7)
- Alkalilimnicola ehrlichii (strain ATCC BAA-1101 / DSM 17681 / MLHE-1): rimO (Q0A8I9)
- Alkaliphilus metalliredigens (strain QYMF): rimO (A6TRJ4)
- Alkaliphilus oremlandii (strain OhILAs) (Clostridium oremlandii (strain OhILAs)): rimO (A8MLX7)
- Alteromonas mediterranea (strain DSM 17117 / CIP 110805 / LMG 28347 / Deep ecotype): rimO (B4RYE6)
- Anaeromyxobacter dehalogenans (strain 2CP-C): rimO (Q2IM41)
- Anaeromyxobacter sp. (strain Fw109-5): rimO (A7H6G8)
- Anaeromyxobacter sp. (strain K): rimO (B4UKQ2)
- Aquifex aeolicus (strain VF5): rimO (O67016)
- Aromatoleum aromaticum (strain DSM 19018 / LMG 30748 / EbN1) (Azoarcus sp. (strain EbN1)): rimO (Q5P1L3)
- Azoarcus olearius: rimO (A1K487)
- Azorhizobium caulinodans (strain ATCC 43989 / DSM 5975 / JCM 20966 / LMG 6465 / NBRC 14845 / NCIMB 13405 / ORS 571): rimO (A8I0G1)
- Bacteroides fragilis (strain ATCC 25285 / DSM 2151 / CCUG 4856 / JCM 11019 / LMG 10263 / NCTC 9343 / Onslow / VPI 2553 / EN-2): rimO (Q5LCF8)
- Bacteroides fragilis (strain YCH46): rimO (Q64TK5)
- Bacteroides thetaiotaomicron (strain ATCC 29148 / DSM 2079 / JCM 5827 / CCUG 10774 / NCTC 10582 / VPI-5482 / E50): rimO (Q8A9A2)
- Bartonella henselae (strain ATCC 49882 / DSM 28221 / CCUG 30454 / Houston 1) (Rochalimaea henselae): rimO (Q6G5E0)
- Bartonella tribocorum (strain DSM 28219 / CCUG 45778 / CIP 105476 / IBS 506): rimO (A9IUA4)
- Bdellovibrio bacteriovorus (strain ATCC 15356 / DSM 50701 / NCIMB 9529 / HD100): rimO (Q6MGT1)
- Beijerinckia indica subsp. indica (strain ATCC 9039 / DSM 1715 / NCIMB 8712): rimO (B2IHC3)
- Bordetella bronchiseptica (strain ATCC BAA-588 / NCTC 13252 / RB50) (Alcaligenes bronchisepticus): rimO (Q7WQS2)
- Bordetella parapertussis (strain 12822 / ATCC BAA-587 / NCTC 13253): rimO (Q7W1U6)
- Bordetella pertussis (strain Tohama I / ATCC BAA-589 / NCTC 13251): rimO (Q7VS95)
- Bordetella petrii (strain ATCC BAA-461 / DSM 12804 / CCUG 43448 / CIP 107267 / Se-1111R): rimO (A9IFP1)
- Bradyrhizobium diazoefficiens (strain JCM 10833 / BCRC 13528 / IAM 13628 / NBRC 14792 / USDA 110): rimO (Q89LG9)
- Bradyrhizobium sp. (strain BTAi1 / ATCC BAA-1182): rimO (A5EJ58)
- Bradyrhizobium sp. (strain ORS 278): rimO (A4YUI3)
- Brucella abortus (strain 2308): rimO (Q2YKI5)
- Brucella abortus (strain S19): rimO (B2SB89)
- Brucella abortus biovar 1 (strain 9-941): rimO (Q577W6)
- Brucella anthropi (strain ATCC 49188 / DSM 6882 / CCUG 24695 / JCM 21032 / LMG 3331 / NBRC 15819 / NCTC 12168 / Alc 37) (Ochrobactrum anthropi): rimO (A6X529)
- Brucella canis (strain ATCC 23365 / NCTC 10854 / RM-666): rimO (A9MBK6)
- Brucella melitensis biotype 1 (strain ATCC 23456 / CCUG 17765 / NCTC 10094 / 16M): rimO (Q8YC29)
- Brucella ovis (strain ATCC 25840 / 63/290 / NCTC 10512): rimO (A5VUQ0)
- Brucella suis (strain ATCC 23445 / NCTC 10510): rimO (A9WYN5)
- Brucella suis biovar 1 (strain 1330): rimO (Q8FW94)
- Burkholderia ambifaria (strain ATCC BAA-244 / DSM 16087 / CCUG 44356 / LMG 19182 / AMMD) (Burkholderia cepacia (strain AMMD)): rimO (Q0BEZ5)
- Burkholderia ambifaria (strain MC40-6): rimO (B1YR17)
- Burkholderia cenocepacia (strain ATCC BAA-245 / DSM 16553 / LMG 16656 / NCTC 13227 / J2315 / CF5610) (Burkholderia cepacia (strain J2315)): rimO (B4EAF5)
- Burkholderia cenocepacia (strain HI2424): rimO (A0K7Q6)
- Burkholderia lata (strain ATCC 17760 / DSM 23089 / LMG 22485 / NCIMB 9086 / R18194 / 383): rimO (Q39FU0)
- Burkholderia mallei (strain ATCC 23344): rimO (Q62JZ1)
- Burkholderia mallei (strain NCTC 10229): rimO (A2S2C9)
- Burkholderia mallei (strain NCTC 10247): rimO (A3MK46)
- Burkholderia mallei (strain SAVP1): rimO (A1V4H3)
- Burkholderia multivorans (strain ATCC 17616 / 249): rimO (A9AH21)
- Burkholderia orbicola (strain AU 1054): rimO (Q1BGU5)
- Burkholderia orbicola (strain MC0-3): rimO (B1JT65)
- Burkholderia pseudomallei (strain 1106a): rimO (A3NVU2)
- Burkholderia pseudomallei (strain 1710b): rimO (Q3JRT1)
- Burkholderia pseudomallei (strain 668): rimO (A3NA26)
- Burkholderia pseudomallei (strain K96243): rimO (Q63UQ8)
- Burkholderia thailandensis (strain ATCC 700388 / DSM 13276 / CCUG 48851 / CIP 106301 / E264): rimO (Q2SWB9)
- Burkholderia vietnamiensis (strain G4 / LMG 22486) (Burkholderia cepacia (strain R1808)): rimO (A4JEL4)
- Caldanaerobacter subterraneus subsp. tengcongensis (strain DSM 15242 / JCM 11007 / NBRC 100824 / MB4) (Thermoanaerobacter tengcongensis): rimO (Q8RA52)
- Caldicellulosiruptor saccharolyticus (strain ATCC 43494 / DSM 8903 / Tp8T 6331): rimO (A4XLD9)
- Campylobacter concisus (strain 13826): rimO (A7ZE21)
- Campylobacter fetus subsp. fetus (strain 82-40): rimO (A0RQM9)
- Campylobacter hominis (strain ATCC BAA-381 / DSM 21671 / CCUG 45161 / LMG 19568 / NCTC 13146 / CH001A): rimO (A7I0P9)
- Campylobacter jejuni (strain RM1221): rimO (Q5HSX7)
- Campylobacter jejuni subsp. doylei (strain ATCC BAA-1458 / RM4099 / 269.97): rimO (A7H5G3)
- Campylobacter jejuni subsp. jejuni serotype O:2 (strain ATCC 700819 / NCTC 11168): rimO (Q0P8G1)
- Campylobacter jejuni subsp. jejuni serotype O:23/36 (strain 81-176): rimO (A1W162)
- Campylobacter jejuni subsp. jejuni serotype O:6 (strain 81116 / NCTC 11828): rimO (A8FNC1)
- Carboxydothermus hydrogenoformans (strain ATCC BAA-161 / DSM 6008 / Z-2901): rimO (Q3ACX5)
- Cellvibrio japonicus (strain Ueda107) (Pseudomonas fluorescens subsp. cellulosa): rimO (B3PGP3)
- Cereibacter sphaeroides (strain ATCC 17023 / DSM 158 / JCM 6121 / CCUG 31486 / LMG 2827 / NBRC 12203 / NCIMB 8253 / ATH 2.4.1.) (Rhodobacter sphaeroides): rimO (Q3J3Y8)
- Cereibacter sphaeroides (strain ATCC 17025 / ATH 2.4.3) (Rhodobacter sphaeroides): rimO (A4WRD4)
- Cereibacter sphaeroides (strain ATCC 17029 / ATH 2.4.9) (Rhodobacter sphaeroides): rimO (A3PIG0)
- Chlamydia abortus (strain DSM 27085 / S26/3) (Chlamydophila abortus): rimO (Q5L5W7)
- Chlamydia caviae (strain ATCC VR-813 / DSM 19441 / 03DC25 / GPIC) (Chlamydophila caviae): rimO (Q823A0)
- Chlamydia felis (strain Fe/C-56) (Chlamydophila felis): rimO (Q254N4)
- Chlamydia pneumoniae (Chlamydophila pneumoniae): rimO (Q9Z8T3)
- Chlorobaculum parvum (strain DSM 263 / NCIMB 8327) (Chlorobium vibrioforme subsp. thiosulfatophilum): rimO (B3QMN0)
- Chlorobaculum tepidum (strain ATCC 49652 / DSM 12025 / NBRC 103806 / TLS) (Chlorobium tepidum): rimO (Q8KCL7)
- Chlorobium chlorochromatii (strain CaD3): rimO (Q3ASP1)
- Chlorobium limicola (strain DSM 245 / NBRC 103803 / 6330): rimO (B3EDL2)
- Chlorobium luteolum (strain DSM 273 / BCRC 81028 / 2530) (Pelodictyon luteolum): rimO (Q3B317)
- Chlorobium phaeobacteroides (strain BS1): rimO (B3EPX5)
- Chlorobium phaeobacteroides (strain DSM 266 / SMG 266 / 2430): rimO (A1BHA0)
- Chlorobium phaeovibrioides (strain DSM 265 / 1930) (Prosthecochloris vibrioformis (strain DSM 265)): rimO (A4SFH7)
- Chloroflexus aurantiacus (strain ATCC 29366 / DSM 635 / J-10-fl): rimO (A9WDA3)
- Chloroherpeton thalassium (strain ATCC 35110 / GB-78): rimO (B3QSS3)
- Christiangramia forsetii (strain DSM 17595 / CGMCC 1.15422 / KT0803) (Gramella forsetii): rimO (A0M3K8)
- Chromobacterium violaceum (strain ATCC 12472 / DSM 30191 / JCM 1249 / CCUG 213 / NBRC 12614 / NCIMB 9131 / NCTC 9757 / MK): rimO (Q7NYA1)
- Citrifermentans bemidjiense (strain ATCC BAA-1014 / DSM 16622 / JCM 12645 / Bem) (Geobacter bemidjiensis): rimO (B5ED60)
- Citrobacter koseri (strain ATCC BAA-895 / CDC 4225-83 / SGSC4696): rimO (A8AIT5)
- Clostridioides difficile (strain 630) (Peptoclostridium difficile): rimO (Q18BJ2)
- Clostridium acetobutylicum (strain ATCC 824 / DSM 792 / JCM 1419 / IAM 19013 / LMG 5710 / NBRC 13948 / NRRL B-527 / VKM B-1787 / 2291 / W): rimO (Q97I40)
- Clostridium beijerinckii (strain ATCC 51743 / NCIMB 8052) (Clostridium acetobutylicum): rimO (A6LSR6)
- Clostridium botulinum (strain ATCC 19397 / Type A): rimO (A7FVY1)
- Clostridium botulinum (strain Alaska E43 / Type E3): rimO (B2V4I1)
- Clostridium botulinum (strain Eklund 17B / Type B): rimO (B2TJ67)
- Clostridium botulinum (strain Hall / ATCC 3502 / NCTC 13319 / Type A): rimO (A5I4I1)
- Clostridium botulinum (strain Langeland / NCTC 10281 / Type F): rimO (A7GFZ4)
- Clostridium botulinum (strain Loch Maree / Type A3): rimO (B1KWJ5)
- Clostridium botulinum (strain Okra / Type B1): rimO (B1II37)
- Clostridium kluyveri (strain ATCC 8527 / DSM 555 / NBRC 12016 / NCIMB 10680 / K1): rimO (A5N854)
- Clostridium novyi (strain NT): rimO (A0Q0P6)
- Clostridium perfringens (strain 13 / Type A): rimO (Q8XJS9)
- Clostridium perfringens (strain ATCC 13124 / DSM 756 / JCM 1290 / NCIMB 6125 / NCTC 8237 / Type A): rimO (Q0TPS8)
- Clostridium perfringens (strain SM101 / Type A): rimO (Q0SSE5)
- Clostridium tetani (strain Massachusetts / E88): rimO (Q895I7)
- Colwellia psychrerythraea (strain 34H / ATCC BAA-681) (Vibrio psychroerythus): rimO (Q484J7)
- Crocosphaera subtropica (strain ATCC 51142 / BH68) (Cyanothece sp. (strain ATCC 51142)): rimO (B1WUD1)
- Cronobacter sakazakii (strain ATCC BAA-894) (Enterobacter sakazakii): rimO (A7MF19)
- Cupriavidus metallidurans (strain ATCC 43123 / DSM 2839 / NBRC 102507 / CH34) (Ralstonia metallidurans): rimO (Q1LNN2)
- Cupriavidus necator (strain ATCC 17699 / DSM 428 / KCTC 22496 / NCIMB 10442 / H16 / Stanier 337) (Ralstonia eutropha): rimO (Q0KBP2)
- Cupriavidus pinatubonensis (strain JMP 134 / LMG 1197) (Cupriavidus necator (strain JMP 134)): rimO (Q472G1)
- Cupriavidus taiwanensis (strain DSM 17343 / BCRC 17206 / CCUG 44338 / CIP 107171 / LMG 19424 / R1) (Ralstonia taiwanensis (strain LMG 19424)): rimO (B3R4X7)
- Cutibacterium acnes (strain DSM 16379 / KPA171202) (Propionibacterium acnes): rimO (Q6A908)
- Cytophaga hutchinsonii (strain ATCC 33406 / DSM 1761 / CIP 103989 / NBRC 15051 / NCIMB 9469 / D465): rimO (Q11XC6)
- Dechloromonas aromatica (strain RCB): rimO (Q47CF0)
- Deinococcus geothermalis (strain DSM 11300 / CIP 105573 / AG-3a): rimO (Q1J1F6)
- Deinococcus radiodurans (strain ATCC 13939 / DSM 20539 / JCM 16871 / CCUG 27074 / LMG 4051 / NBRC 15346 / NCIMB 9279 / VKM B-1422 / R1): rimO (Q9RYW7)
- Delftia acidovorans (strain DSM 14801 / SPH-1): rimO (A9BVZ2)
- Desulfitobacterium hafniense (strain Y51): rimO (Q24W37)
- Desulforamulus reducens (strain ATCC BAA-1160 / DSM 100696 / MI-1) (Desulfotomaculum reducens): rimO (A4J5U4)
- Desulforudis audaxviator (strain MP104C): rimO (B1I310)
- Desulfosudis oleivorans (strain DSM 6200 / JCM 39069 / Hxd3) (Desulfococcus oleovorans): rimO (A9A0B5)
- Desulfotalea psychrophila (strain LSv54 / DSM 12343): rimO (Q6AQ27)
- Dictyoglomus thermophilum (strain ATCC 35947 / DSM 3960 / H-6-12): rimO (B5YF65)
- Dinoroseobacter shibae (strain DSM 16493 / NCIMB 14021 / DFL 12): rimO (A8LI17)
- Ectopseudomonas mendocina (strain ymp) (Pseudomonas mendocina): rimO (A4XT11)
- Elusimicrobium minutum (strain Pei191): rimO (B2KB59)
- Endomicrobium trichonymphae: rimO (B1GZH1)
- Erythrobacter litoralis (strain HTCC2594): rimO (Q2NDN5)
- Escherichia coli (strain 55989 / EAEC): rimO (B7LCB8)
- Escherichia coli (strain ATCC 8739 / DSM 1576 / NBRC 3972 / NCIMB 8545 / WDCM 00012 / Crooks): rimO (B1IXD2)
- Escherichia coli (strain K12 / DH10B): rimO (B1X7X6)
- Escherichia coli (strain K12): rimO (P0AEI4)
- Escherichia coli (strain SE11): rimO (B6I8F5)
- Escherichia coli (strain SMS-3-5 / SECEC): rimO (B1LMD0)
- Escherichia coli (strain UTI89 / UPEC): rimO (Q1RE90)
- Escherichia coli O139:H28 (strain E24377A / ETEC): rimO (A7ZJQ2)
- Escherichia coli O157:H7: rimO (P0AEI5)
- Escherichia coli O157:H7 (strain EC4115 / EHEC): rimO (B5YSC6)
- Escherichia coli O17:K52:H18 (strain UMN026 / ExPEC): rimO (B7NAI1)
- Escherichia coli O1:K1 / APEC: rimO (A1A974)
- Escherichia coli O45:K1 (strain S88 / ExPEC): rimO (B7MGU2)
- Escherichia coli O6:H1 (strain CFT073 / ATCC 700928 / UPEC): rimO (Q8FJK5)
- Escherichia coli O6:K15:H31 (strain 536 / UPEC): rimO (Q0TJL3)
- Escherichia coli O7:K1 (strain IAI39 / ExPEC): rimO (B7NNR8)
- Escherichia coli O8 (strain IAI1): rimO (B7M7B0)
- Escherichia coli O81 (strain ED1a): rimO (B7MQT8)
- Escherichia coli O9:H4 (strain HS): rimO (A7ZY97)
- Escherichia fergusonii (strain ATCC 35469 / DSM 13698 / CCUG 18766 / IAM 14443 / JCM 21226 / LMG 7866 / NBRC 102419 / NCTC 12128 / CDC 0568-73): rimO (B7LMZ9)
- Fervidobacterium nodosum (strain ATCC 35602 / DSM 5306 / Rt17-B1): rimO (A7HMK2)
- Flavobacterium johnsoniae (strain ATCC 17061 / DSM 2064 / JCM 8514 / BCRC 14874 / CCUG 350202 / NBRC 14942 / NCIMB 11054 / UW101) (Cytophaga johnsonae): rimO (A5FA30)
- Flavobacterium psychrophilum (strain ATCC 49511 / DSM 21280 / CIP 103535 / JIP02/86): rimO (A6GZF6)
- Francisella philomiragia subsp. philomiragia (strain ATCC 25017 / CCUG 19701 / FSC 153 / O#319-036): rimO (B0U054)
- Francisella tularensis subsp. holarctica (strain FTNF002-00 / FTA): rimO (A7NA32)
- Francisella tularensis subsp. holarctica (strain OSU18): rimO (Q0BNJ1)
- Francisella tularensis subsp. novicida (strain ATCC 15482 / CCUG 33449 / U112): rimO (A0Q4U9)
- Frankia alni (strain DSM 45986 / CECT 9034 / ACN14a): rimO (Q0RDV0)
- Frankia casuarinae (strain DSM 45818 / CECT 9043 / HFP020203 / CcI3): rimO (Q2J750)
- Geobacter metallireducens (strain ATCC 53774 / DSM 7210 / GS-15): rimO (Q39QQ6)
- Geobacter sulfurreducens (strain ATCC 51573 / DSM 12127 / PCA): rimO (Q747R0)
- Geotalea uraniireducens (strain Rf4) (Geobacter uraniireducens): rimO (A5GBX9)
- Gloeobacter violaceus (strain ATCC 29082 / PCC 7421): rimO (Q7NDB8)
- Gloeothece citriformis (strain PCC 7424) (Cyanothece sp. (strain PCC 7424)): rimO (B7KDB6)
- Haemophilus ducreyi (strain 35000HP / ATCC 700724): rimO (Q7VKK2)
- Hahella chejuensis (strain KCTC 2396): rimO (Q2SBG3)
- Helicobacter acinonychis (strain Sheeba): rimO (Q17XY7)
- Helicobacter hepaticus (strain ATCC 51449 / 3B1): rimO (Q7VGL0)
- Helicobacter pylori (strain ATCC 700392 / 26695) (Campylobacter pylori): rimO (O25434)
- Helicobacter pylori (strain DSM 105292 / G27): rimO (B5Z796)
- Helicobacter pylori (strain HPAG1): rimO (Q1CTD7)
- Helicobacter pylori (strain J99 / ATCC 700824) (Campylobacter pylori J99): rimO (Q9ZLA9)
- Helicobacter pylori (strain P12): rimO (B6JLW7)
- Helicobacter pylori (strain Shi470): rimO (B2UT98)
- Heliobacterium modesticaldum (strain ATCC 51547 / Ice1): rimO (B0TIH8)
- Herminiimonas arsenicoxydans: rimO (A4G6D4)
- Herpetosiphon aurantiacus (strain ATCC 23779 / DSM 785 / 114-95): rimO (A9AZS3)
- Histophilus somni (strain 129Pt) (Haemophilus somnus): rimO (Q0I4D9)
- Histophilus somni (strain 2336) (Haemophilus somnus): rimO (B0US28)
- Hydrogenobaculum sp. (strain Y04AAS1): rimO (B4U6U1)
- Hydrogenovibrio crunogenus (strain DSM 25203 / XCL-2) (Thiomicrospira crunogena): rimO (Q31G14)
- Hyphomonas neptunium (strain ATCC 15444): rimO (Q0C0U1)
- Jannaschia sp. (strain CCS1): rimO (Q28TN0)
- Janthinobacterium sp. (strain Marseille) (Minibacterium massiliensis): rimO (A6SXU1)
- Kineococcus radiotolerans (strain ATCC BAA-149 / DSM 14245 / SRS30216): rimO (A6W833)
- Klebsiella pneumoniae subsp. pneumoniae (strain ATCC 700721 / MGH 78578): rimO (A6T6T1)
- Klebsiella variicola (strain 342) (Klebsiella pneumoniae): rimO (B5XYQ3)
- Koribacter versatilis (strain Ellin345): rimO (Q1IPQ5)
- Lachnoclostridium phytofermentans (strain ATCC 700394 / DSM 18823 / ISDg) (Clostridium phytofermentans): rimO (A9KLS2)
- Lawsonia intracellularis (strain PHE/MN1-00): rimO (Q1MQJ5)
- Legionella pneumophila (strain Corby): rimO (A5IGM4)
- Legionella pneumophila (strain Lens): rimO (Q5WYL5)
- Legionella pneumophila (strain Paris): rimO (Q5X765)
- Legionella pneumophila subsp. pneumophila (strain Philadelphia 1 / ATCC 33152 / DSM 7513): rimO (Q5ZXP6)
- Leptospira biflexa serovar Patoc (strain Patoc 1 / ATCC 23582 / Paris): rimO (B0SPT9)
- Leptospira biflexa serovar Patoc (strain Patoc 1 / Ames): rimO (B0SGD8)
- Leptospira borgpetersenii serovar Hardjo-bovis (strain JB197): rimO (Q04R21)
- Leptospira borgpetersenii serovar Hardjo-bovis (strain L550): rimO (Q04ZD0)
- Leptospira interrogans serogroup Icterohaemorrhagiae serovar Lai (strain 56601): rimO (Q8F710)
- Leptospira interrogans serogroup Icterohaemorrhagiae serovar copenhageni (strain Fiocruz L1-130): rimO (Q72PC8)
- Leptothrix cholodnii (strain ATCC 51168 / LMG 8142 / SP-6) (Leptothrix discophora (strain SP-6)): rimO (B1Y223)
- Magnetococcus marinus (strain ATCC BAA-1437 / JCM 17883 / MC-1): rimO (A0L887)
- Mannheimia succiniciproducens (strain KCTC 0769BP / MBEL55E): rimO (Q65QA6)
- Marinobacter nauticus (strain ATCC 700491 / DSM 11845 / VT8) (Marinobacter aquaeolei): rimO (A1U488)
- Mesorhizobium japonicum (strain LMG 29417 / CECT 9101 / MAFF 303099) (Mesorhizobium loti (strain MAFF 303099)): rimO (Q98MN9)
- Methylacidiphilum infernorum (isolate V4) (Methylokorus infernorum (strain V4)): rimO (B3DYX1)
- Methylibium petroleiphilum (strain ATCC BAA-1232 / LMG 22953 / PM1): rimO (A2SG87)
- Methylobacillus flagellatus (strain ATCC 51484 / DSM 6875 / VKM B-1610 / KT): rimO (Q1H0X3)
- Methylobacterium radiotolerans (strain ATCC 27329 / DSM 1819 / JCM 2831 / NBRC 15690 / NCIMB 10815 / 0-1): rimO (B1M6H4)
- Methylobacterium sp. (strain 4-46): rimO (B0UQE6)
- Methylococcus capsulatus (strain ATCC 33009 / NCIMB 11132 / Bath): rimO (Q60CM4)
- Methylorubrum extorquens (strain CM4 / NCIMB 13688) (Methylobacterium extorquens): rimO (B7L2K9)
- Methylorubrum extorquens (strain PA1) (Methylobacterium extorquens): rimO (A9W8D2)
- Methylorubrum populi (strain ATCC BAA-705 / NCIMB 13946 / BJ001) (Methylobacterium populi): rimO (B1ZEV4)
- Microcystis aeruginosa (strain NIES-843 / IAM M-2473): rimO (B0JJS5)
- Moorella thermoacetica (strain ATCC 39073 / JCM 9320): rimO (Q2RJK1)
- Myxococcus xanthus (strain DK1622): rimO (Q1DC90)
- Natranaerobius thermophilus (strain ATCC BAA-1301 / DSM 18059 / JW/NM-WN-LF): rimO (B2A3C0)
- Nitratidesulfovibrio vulgaris (strain ATCC 29579 / DSM 644 / CCUG 34227 / NCIMB 8303 / VKM B-1760 / Hildenborough) (Desulfovibrio vulgaris): rimO (Q726F7)
- Nitratidesulfovibrio vulgaris (strain DP4) (Desulfovibrio vulgaris): rimO (A1V9Z2)
- Nitratiruptor sp. (strain SB155-2): rimO (A6Q526)
- Nitrosomonas europaea (strain ATCC 19718 / CIP 103999 / KCTC 2705 / NBRC 14298): rimO (Q82VY8)
- Nitrosomonas eutropha (strain DSM 101675 / C91 / Nm57): rimO (Q0AG95)
- Nitrosospira multiformis (strain ATCC 25196 / NCIMB 11849 / C 71): rimO (Q2Y7J7)
- Nocardioides sp. (strain ATCC BAA-499 / JS614): rimO (A1SJ39)
- Nostoc punctiforme (strain ATCC 29133 / PCC 73102): rimO (B2IVR7)
- Nostoc sp. (strain PCC 7120 / SAG 25.82 / UTEX 2576): rimO (Q8YXJ1)
- Novosphingobium aromaticivorans (strain ATCC 700278 / DSM 12444 / CCUG 56034 / CIP 105152 / NBRC 16084 / F199): rimO (Q2GA32)
- Oleidesulfovibrio alaskensis (strain ATCC BAA-1058 / DSM 17464 / G20) (Desulfovibrio alaskensis): rimO (Q315T9)
- Opitutus terrae (strain DSM 11246 / JCM 15787 / PB90-1): rimO (B1ZW93)
- Parabacteroides distasonis (strain ATCC 8503 / DSM 20701 / CIP 104284 / JCM 5825 / NCTC 11152): rimO (A6LAJ6)
- Paraburkholderia phymatum (strain DSM 17167 / CIP 108236 / LMG 21445 / STM815) (Burkholderia phymatum): rimO (B2JG80)
- Paraburkholderia phytofirmans (strain DSM 17436 / LMG 22146 / PsJN) (Burkholderia phytofirmans): rimO (B2T3U5)
- Paraburkholderia xenovorans (strain LB400): rimO (Q13Z56)
- Paracidovorax citrulli (strain AAC00-1) (Acidovorax citrulli): rimO (A1TMP4)
- Paracoccus denitrificans (strain Pd 1222): rimO (A1B3K8)
- Paramagnetospirillum magneticum (strain ATCC 700264 / AMB-1) (Magnetospirillum magneticum): rimO (Q2W2S4)
- Parasynechococcus marenigrum (strain WH8102): rimO (Q7U477)
- Pasteurella multocida (strain Pm70): rimO (Q9CKN9)
- Pectobacterium atrosepticum (strain SCRI 1043 / ATCC BAA-672) (Erwinia carotovora subsp. atroseptica): rimO (Q6D3N6)
- Pelobacter propionicus (strain DSM 2379 / NBRC 103807 / OttBd1): rimO (A1ATL9)
- Pelodictyon phaeoclathratiforme (strain DSM 5477 / BU-1): rimO (B4SBD5)
- Pelotomaculum thermopropionicum (strain DSM 13744 / JCM 10971 / SI): rimO (A5D2R3)
- Petrotoga mobilis (strain DSM 10674 / SJ95): rimO (A9BEU9)
- Phocaeicola vulgatus (strain ATCC 8482 / DSM 1447 / JCM 5826 / CCUG 4940 / NBRC 14291 / NCTC 11154) (Bacteroides vulgatus): rimO (A6L5E7)
- Picosynechococcus sp. (strain ATCC 27264 / PCC 7002 / PR-6) (Agmenellum quadruplicatum): rimO (B1XPZ7)
- Polaromonas naphthalenivorans (strain CJ2): rimO (A1VQ18)
- Polaromonas sp. (strain JS666 / ATCC BAA-500): rimO (Q12A25)
- Polynucleobacter asymbioticus (strain DSM 18221 / CIP 109841 / QLW-P1DMWA-1) (Polynucleobacter necessarius subsp. asymbioticus): rimO (A4SXC8)
- Polynucleobacter necessarius subsp. necessarius (strain STIR1): rimO (B1XUT6)
- Porphyromonas gingivalis (strain ATCC 33277 / DSM 20709 / CIP 103683 / JCM 12257 / NCTC 11834 / 2561): rimO (B2RHD7)
- Porphyromonas gingivalis (strain ATCC BAA-308 / W83): rimO (Q7MXM3)
- Prochlorococcus marinus (strain AS9601): rimO (A2BNP5)
- Prochlorococcus marinus (strain MIT 9211): rimO (A9BCV9)
- Prochlorococcus marinus (strain MIT 9215): rimO (A8G2A6)
- Prochlorococcus marinus (strain MIT 9301): rimO (A3PAG5)
- Prochlorococcus marinus (strain MIT 9303): rimO (A2C661)
- Prochlorococcus marinus (strain MIT 9312): rimO (Q31D78)
- Prochlorococcus marinus (strain MIT 9313): rimO (Q7V8Z5)
- Prochlorococcus marinus (strain MIT 9515): rimO (A2BU62)
- Prochlorococcus marinus (strain SARG / CCMP1375 / SS120): rimO (Q7VE92)
- Prochlorococcus marinus subsp. pastoris (strain CCMP1986 / NIES-2087 / MED4): rimO (Q7V3H3)
- Prosthecochloris aestuarii (strain DSM 271 / SK 413): rimO (B4S8Z6)
- Proteus mirabilis (strain HI4320): rimO (B4F137)
- Protochlamydia amoebophila (strain UWE25): rimO (Q6MBU9)
- Pseudoalteromonas atlantica (strain T6c / ATCC BAA-1087): rimO (Q15UT4)
- Pseudomonas aeruginosa (strain ATCC 15692 / DSM 22644 / CIP 104116 / JCM 14847 / LMG 12228 / 1C / PRS 101 / PAO1): rimO (Q9I541)
- Pseudomonas aeruginosa (strain UCBPP-PA14): rimO (Q02I76)
- Pseudomonas entomophila (strain DSM 28517 / CCUG 61470 / CECT 7985 / L48): rimO (Q1I6D1)
- Pseudomonas fluorescens (strain ATCC BAA-477 / NRRL B-23932 / Pf-5): rimO (Q4KHA5)
- Pseudomonas fluorescens (strain Pf0-1): rimO (Q3KH22)
- Pseudomonas paraeruginosa (strain DSM 24068 / PA7) (Pseudomonas aeruginosa (strain PA7)): rimO (A6VA58)
- Pseudomonas putida (strain ATCC 47054 / DSM 6125 / CFBP 8728 / NCIMB 11950 / KT2440): rimO (Q88NL0)
- Pseudomonas putida (strain ATCC 700007 / DSM 6899 / JCM 31910 / BCRC 17059 / LMG 24140 / F1): rimO (A5VZS9)
- Pseudomonas putida (strain GB-1): rimO (B0KTL0)
- Pseudomonas putida (strain W619): rimO (B1JD88)
- Pseudomonas savastanoi pv. phaseolicola (strain 1448A / Race 6) (Pseudomonas syringae pv. phaseolicola (strain 1448A / Race 6)): rimO (Q48FA7)
- Pseudomonas syringae pv. syringae (strain B728a): rimO (Q4ZWM9)
- Pseudomonas syringae pv. tomato (strain ATCC BAA-871 / DC3000): rimO (Q87Y01)
- Pseudothermotoga lettingae (strain ATCC BAA-301 / DSM 14385 / NBRC 107922 / TMO) (Thermotoga lettingae): rimO (A8F8W3)
- Psychrobacter arcticus (strain DSM 17307 / VKM B-2377 / 273-4): rimO (Q4FRH4)
- Psychrobacter cryohalolentis (strain ATCC BAA-1226 / DSM 17306 / VKM B-2378 / K5): rimO (Q1QA11)
- Psychrobacter sp. (strain PRwf-1): rimO (A5WGF2)
- Ralstonia nicotianae (strain ATCC BAA-1114 / GMI1000) (Ralstonia solanacearum): rimO (Q8XYX0)
- Ralstonia pickettii (strain 12J): rimO (B2UFU5)
- Rhizorhabdus wittichii (strain DSM 6014 / CCUG 31198 / JCM 15750 / NBRC 105917 / EY 4224 / RW1) (Sphingomonas wittichii): rimO (A5V3Z4)
- Rhodopirellula baltica (strain DSM 10527 / NCIMB 13988 / SH1): rimO (Q7UK39)
- Rhodopseudomonas palustris (strain ATCC BAA-98 / CGA009): rimO (Q6N6E2)
- Rhodopseudomonas palustris (strain BisA53): rimO (Q07M57)
- Rhodopseudomonas palustris (strain BisB18): rimO (Q214L6)
- Rhodopseudomonas palustris (strain BisB5): rimO (Q136X7)
- Rhodopseudomonas palustris (strain HaA2): rimO (Q2IW68)
- Rhodopseudomonas palustris (strain TIE-1): rimO (B3QIV5)
- Rhodospirillum centenum (strain ATCC 51521 / SW): rimO (B6IRQ0)
- Rhodospirillum rubrum (strain ATCC 11170 / ATH 1.1.1 / DSM 467 / LMG 4362 / NCIMB 8255 / S1): rimO (Q2RQI7)
- Rippkaea orientalis (strain PCC 8801 / RF-1) (Cyanothece sp. (strain PCC 8801)): rimO (B7JV66)
- Roseiflexus castenholzii (strain DSM 13941 / HLO8): rimO (A7NIS8)
- Roseiflexus sp. (strain RS-1): rimO (A5UQQ2)
- Roseobacter denitrificans (strain ATCC 33942 / OCh 114) (Erythrobacter sp. (strain OCh 114)) (Roseobacter denitrificans): rimO (Q169Q9)
- Ruegeria pomeroyi (strain ATCC 700808 / DSM 15171 / DSS-3) (Silicibacter pomeroyi): rimO (Q5LUV8)
- Ruegeria sp. (strain TM1040) (Silicibacter sp.): rimO (Q1GIY4)
- Saccharophagus degradans (strain 2-40 / ATCC 43961 / DSM 17024): rimO (Q21FE3)
- Saccharopolyspora erythraea (strain ATCC 11635 / DSM 40517 / JCM 4748 / NBRC 13426 / NCIMB 8594 / NRRL 2338): rimO (A4FLZ0)
- Salinispora arenicola (strain CNS-205): rimO (A8M773)
- Salinispora tropica (strain ATCC BAA-916 / DSM 44818 / JCM 13857 / NBRC 105044 / CNB-440): rimO (A4X4R3)
- Salmonella agona (strain SL483): rimO (B5F0X7)
- Salmonella arizonae (strain ATCC BAA-731 / CDC346-86 / RSK2980): rimO (A9MIP6)
- Salmonella choleraesuis (strain SC-B67): rimO (Q57RA8)
- Salmonella dublin (strain CT_02021853): rimO (B5FPB9)
- Salmonella enteritidis PT4 (strain P125109): rimO (B5QXV6)
- Salmonella gallinarum (strain 287/91 / NCTC 13346): rimO (B5R840)
- Salmonella heidelberg (strain SL476): rimO (B4TCV0)
- Salmonella newport (strain SL254): rimO (B4T0B2)
- Salmonella paratyphi A (strain AKU_12601): rimO (B5BBX8)
- Salmonella paratyphi A (strain ATCC 9150 / SARB42): rimO (Q5PGP7)
- Salmonella paratyphi B (strain ATCC BAA-1250 / SPB7): rimO (A9MSQ9)
- Salmonella schwarzengrund (strain CVM19633): rimO (B4TQZ6)
- Salmonella typhi: rimO (Q8Z861)
- Salmonella typhimurium (strain LT2 / SGSC1412 / ATCC 700720): rimO (Q8ZQM1)
- Shewanella amazonensis (strain ATCC BAA-1098 / SB2B): rimO (A1S2T9)
- Shewanella baltica (strain OS155 / ATCC BAA-1091): rimO (A3D958)
- Shewanella baltica (strain OS185): rimO (A6WIP6)
- Shewanella baltica (strain OS195): rimO (A9KZF7)
- Shewanella oneidensis (strain ATCC 700550 / JCM 31522 / CIP 106686 / LMG 19005 / NCIMB 14063 / MR-1): rimO (Q8EA37)
- Shewanella putrefaciens (strain CN-32 / ATCC BAA-453): rimO (A4Y2Z8)
- Shewanella sp. (strain ANA-3): rimO (A0L1C8)
- Shewanella sp. (strain MR-4): rimO (Q0HEK0)
- Shewanella sp. (strain MR-7): rimO (Q0HZF3)
- Shewanella sp. (strain W3-18-1): rimO (A1RNY7)
- Shigella boydii serotype 18 (strain CDC 3083-94 / BS512): rimO (B2TV93)
- Shigella boydii serotype 4 (strain Sb227): rimO (Q323V7)
- Shigella flexneri: rimO (Q83LT1)
- Shigella flexneri serotype 5b (strain 8401): rimO (Q0T6C8)
- Shigella sonnei (strain Ss046): rimO (Q3Z3U9)
- Solibacter usitatus (strain Ellin6076): rimO (Q028J0)
- Sorangium cellulosum (strain So ce56) (Polyangium cellulosum (strain So ce56)): rimO (A9F1Y8)
- Sphingopyxis alaskensis (strain DSM 13593 / LMG 18877 / RB2256) (Sphingomonas alaskensis): rimO (Q1GV83)
- Stenotrophomonas maltophilia (strain K279a): rimO (B2FP10)
- Stenotrophomonas maltophilia (strain R551-3): rimO (B4SQX0)
- Streptomyces avermitilis (strain ATCC 31267 / DSM 46492 / JCM 5070 / NBRC 14893 / NCIMB 12804 / NRRL 8165 / MA-4680): rimO (Q82K95)
- Streptomyces coelicolor (strain ATCC BAA-471 / A3(2) / M145): rimO (O86812)
- Streptomyces griseus subsp. griseus (strain JCM 4626 / CBS 651.72 / NBRC 13350 / KCC S-0626 / ISP 5235): rimO (B1VXY2)
- Stutzerimonas stutzeri (strain A1501) (Pseudomonas stutzeri): rimO (A4VKC4)
- Sulfurihydrogenibium sp. (strain YO3AOP1): rimO (B2V8N8)
- Sulfurimonas denitrificans (strain ATCC 33889 / DSM 1251) (Thiomicrospira denitrificans (strain ATCC 33889 / DSM 1251)): rimO (Q30PS0)
- Sulfurovum sp. (strain NBC37-1): rimO (A6QCC6)
- Symbiobacterium thermophilum (strain DSM 24528 / JCM 14929 / IAM 14863 / T): rimO (Q67NX5)
- Synechococcus elongatus (strain ATCC 33912 / PCC 7942 / FACHB-805) (Anacystis nidulans R2): rimO (Q935Y2)
- Synechococcus sp. (strain ATCC 27144 / PCC 6301 / SAUG 1402/1) (Anacystis nidulans): rimO (Q5N1N6)
- Synechococcus sp. (strain CC9311): rimO (Q0I735)
- Synechococcus sp. (strain CC9605): rimO (Q3AH63)
- Synechococcus sp. (strain CC9902): rimO (Q3B002)
- Synechococcus sp. (strain JA-2-3B'a(2-13)) (Cyanobacteria bacterium Yellowstone B-Prime): rimO (Q2JK17)
- Synechococcus sp. (strain JA-3-3Ab) (Cyanobacteria bacterium Yellowstone A-Prime): rimO (Q2JSD0)
- Synechococcus sp. (strain RCC307): rimO (A5GQP4)
- Synechococcus sp. (strain WH7803): rimO (A5GNW7)
- Synechocystis sp. (strain ATCC 27184 / PCC 6803 / Kazusa): rimO (Q55803)
- Syntrophobacter fumaroxidans (strain DSM 10017 / MPOB): rimO (A0LIM0)
- Syntrophomonas wolfei subsp. wolfei (strain DSM 2245B / Goettingen): rimO (Q0AXI3)
- Syntrophotalea carbinolica (strain DSM 2380 / NBRC 103641 / GraBd1) (Pelobacter carbinolicus): rimO (Q3A8J5)
- Syntrophus aciditrophicus (strain SB): rimO (Q2LQ68)
- Thermoanaerobacter pseudethanolicus (strain ATCC 33223 / 39E) (Clostridium thermohydrosulfuricum): rimO (B0K9N5)
- Thermoanaerobacter sp. (strain X514): rimO (B0K1C1)
- Thermobifida fusca (strain YX): rimO (Q47RT4)
- Thermodesulfovibrio yellowstonii (strain ATCC 51303 / DSM 11347 / YP87): rimO (B5YKD1)
- Thermosipho africanus (strain TCF52B): rimO (B7ID25)
- Thermosipho melanesiensis (strain DSM 12029 / CIP 104789 / BI429): rimO (A6LM59)
- Thermosynechococcus vestitus (strain NIES-2133 / IAM M-273 / BP-1): rimO (Q8DIL8)
- Thermotoga maritima (strain ATCC 43589 / DSM 3109 / JCM 10099 / NBRC 100826 / MSB8): rimO (Q9X2H6)
- Thermotoga petrophila (strain ATCC BAA-488 / DSM 13995 / JCM 10881 / RKU-1): rimO (A5IL80)
- Thermotoga sp. (strain RQ2): rimO (B1LAG0)
- Thermus thermophilus (strain ATCC 27634 / DSM 579 / HB8): rimO (Q5SJ39)
- Thermus thermophilus (strain ATCC BAA-163 / DSM 7039 / HB27): rimO (Q72JG1)
- Thiobacillus denitrificans (strain ATCC 25259 / T1): rimO (Q3SI16)
- Treponema denticola (strain ATCC 35405 / DSM 14222 / CIP 103919 / JCM 8153 / KCTC 15104): rimO (Q73JG6)
- Trichlorobacter lovleyi (strain ATCC BAA-1151 / DSM 17278 / SZ) (Geobacter lovleyi): rimO (B3EAM2)
- Trichodesmium erythraeum (strain IMS101): rimO (Q10Y85)
- Trichormus variabilis (strain ATCC 29413 / PCC 7937) (Anabaena variabilis): rimO (Q3MFH1)
- Verminephrobacter eiseniae (strain EF01-2): rimO (A1WMV5)
- Vibrio cholerae serotype O1 (strain ATCC 39315 / El Tor Inaba N16961): rimO (Q9KNW0)
- Vibrio cholerae serotype O1 (strain ATCC 39541 / Classical Ogawa 395 / O395): rimO (A5F514)
- Vibrio vulnificus (strain CMCP6): rimO (Q8D4N8)
- Vibrio vulnificus (strain YJ016): rimO (Q7MG88)
- Wolinella succinogenes (strain ATCC 29543 / DSM 1740 / CCUG 13145 / JCM 31913 / LMG 7466 / NCTC 11488 / FDC 602W) (Vibrio succinogenes): rimO (Q9ZEN7)
- Xanthobacter versatilis: rimO (A7INV0)
- Xanthomonas campestris pv. campestris (strain 8004): rimO (Q4UWF3)
- Xanthomonas campestris pv. campestris (strain ATCC 33913 / DSM 3586 / NCPPB 528 / LMG 568 / P 25): rimO (Q8P7P7)
- Xanthomonas campestris pv. campestris (strain B100): rimO (B0RR62)
- Xanthomonas citri pv. citri (strain 306): rimO (Q8PJ10)
- Xanthomonas euvesicatoria pv. vesicatoria (strain 85-10) (Xanthomonas campestris pv. vesicatoria): rimO (Q3BRJ5)
- Xanthomonas oryzae pv. oryzae (strain KACC10331 / KXO85): rimO (Q5GXP5)
- Xanthomonas oryzae pv. oryzae (strain MAFF 311018): rimO (Q2P0S4)
- Xanthomonas oryzae pv. oryzae (strain PXO99A): rimO (B2SWC0)
- Zymomonas mobilis subsp. mobilis (strain ATCC 31821 / ZM4 / CP4): rimO (Q5NPC9)

This is EC 2.8.4.4, [ribosomal protein uS12] (aspartate(89)-C(3))-methylthiotransferase.
Other names: [ribosomal protein S12] (aspartate-C(3))-methylthiotransferase
Class: Transferases (EC 2.-.-.-) > Transferring sulfur-containing groups (EC 2.8.-.-) > Transferring alkylthio groups (EC 2.8.4.-)
Comments:
- This bacterial enzyme binds two [4Fe-4S] clusters.
- A bridge of five sulfur atoms is formed between the free Fe atoms of the two [4Fe-4S] clusters.
- In the first reaction the enzyme transfers a methyl group from AdoMet to the external sulfur ion of the sulfur bridge.
- In the second reaction the enzyme catalyzes the reductive fragmentation of a second molecule of AdoMet, yielding a 5'-deoxyadenosine radical, which then attacks the methylated sulfur atom of the polysulfide bridge, resulting in the transfer of a methylsulfanyl group to aspartate(89) (Escherichia coli numbering).
- The enzyme is a member of the superfamily of S-adenosyl-L-methionine-dependent radical (radical AdoMet) enzymes.
